Reaction class: C1b-C1c:*-O1a:C1c+C1y-C1c+C1y
KEGG reaction class RC03172 (atom-type changes at the reaction centre, the different atoms and the matched atoms)

Substrate-product pairs
* L-Enduracididine / (3S)-3-Hydroxy-L-enduracididine

Reactions
* L-Enduracididine + 2-Oxoglutarate + Oxygen <=> (3S)-3-Hydroxy-L-enduracididine + Succinate + CO2 (R10413)
